Relations of Homo sapiens FAM174C in Comparative Toxicogenomics Database, through Pathway Commons

FAM174C is affected by 2,3,7,8-tetrachlorodibenzodioxine [PMID 21296121, 33387578]; FR900359 [PMID 37730182]; Resveratrol [PMID 23557933]; Vitamin E [PMID 19244175]; aflatoxin B1 [PMID 28458013]; benzo[a]pyrene [PMID 21632981]; bisphenol A [PMID 31601247]; cannabidiol [PMID 27918106]; paracetamol [PMID 22230336]; valproic acid [PMID 29154799].